A compound

Properties:
  Formula: C9H8Cl2N2O
  Exact mass: 230.0014
  Mol weight: 231.08

This compound is DCEBIO.
KEGG compound C13844
Also called: 5,6-Dichloro-1-ethyl-1,3-dihydro-2H-benzimidazol-2-one

Cross-references:
  CAS: 60563-36-2
  PubChem: 854089
  ChEBI: 34662
  NIKKAJI: J1.496.403G
